Regulon: ThiR regulon
Species: Natronomonas pharaonis DSM 2160
Database: RegPrecise 3
Biological process: Thiamine transport; Thiamine biosynthesis
Effector: Thiamine phosphate
Regulator family: [Other]
Regulator locus tag: NP5168A
Regulog: ThiR - Halobacteriales
Regulator type: Transcription factor
Regulation mode: repressor
Size: 4 genes in 3 operons
Method: comparative genomics reconstruction; positions are relative to the first gene's start codon

Regulated operons:
Operon thi4
  Site: ATATAACTGAGTTGTAT at -15 (score 5.1)
  thi4 (NP5174A): Thiazole biosynthetic enzyme Thi4
Operon thiC
  Sites: TTATTAGCTGGTTGTAT at -30 (score 4.6); GTATTACTAGATTGTTG at -17 (score 4.1)
  thiC (NP2210A): Thiamin biosynthesis protein ThiC
Operon tenA1-tenA2
  Site: GTACCACCCGGATATAT at -41 (score 4.2)
  tenA1 (NP4082A): Thiaminase II (EC 3.5.99.2)
  tenA2 (NP4080A): Thiaminase II (EC 3.5.99.2)
